Relations of Homo sapiens CYCSP34 in Comparative Toxicogenomics Database, through Pathway Commons

CYCSP34 is affected by aristolochic acid A [PMID 33212167].